Flavonoid biosynthesis in Lotus japonicus (Lotus corniculatus var. japonicus)

Class: Secondary metabolite biosynthesis

Member: Chalcone--flavanone isomerase 1, gene CHI1, UniProt Q8H0G2, EC 5.5.1.6
  a chalcone = a flavanone.
Member: Chalcone--flavanone isomerase 2, gene CHI2, UniProt Q8H0G1, EC 5.5.1.6
  a chalcone = a flavanone.
Member: Chalcone--flavanone isomerase 3, gene CHI3, UniProt Q8H0F6, EC 5.5.1.6
  a chalcone = a flavanone.
  Function: Catalyzes the intramolecular cyclization of bicyclic chalcones into tricyclic (S)-flavanones. Responsible for the isomerization of 4,2',4',6'-tetrahydroxychalcone (also termed chalcone) into naringenin.
